ModelSEED biochemistry: compounds

Bis(2-chloro-1-methylethyl)ether (cpd30753): formula C6H12Cl2O, charge 0, mass 170.0; SMILES CC(CCl)OC(C)CCl; InChIKey QCFYJCYNJLBDRT-UHFFFAOYSA-N; KEGG C19350
3-Methoxy-5-methyl-4-oxo-2,5-hexadienoic acid (cpd30754): formula C8H9O4, charge -1, mass 170.0; SMILES C=C(C)C(=O)/C(=C\C(=O)[O-])OC; InChIKey VOUGEZYPVGAPBB-GQCTYLIASA-M; KEGG C19495
ent-abieta-8(14),12-diene (cpd30758): formula C20H32, charge 0, mass 272.0; SMILES CC(C)C1=CC[C@@H]2C(=C1)CC[C@@H]1C(C)(C)CCC[C@@]21C; InChIKey ASPVQUYRFYUDSC-GGPKGHCWSA-N; MetaCyc CPD-9921; reaction: Copalyl diphosphate => PPi + ent-abieta-8(14),12-diene (rxn18957)
UDP-6-deoxygalactose (cpd30759): formula C15H22N2O16P2, charge -2, mass 550.0; SMILES C[C@H]1O[C@H](OP(=O)([O-])OP(=O)([O-])OC[C@H]2O[C@@H](n3ccc(=O)[nH]c3=O)[C@H](O)[C@@H]2O)[C@H](O)[C@@H](O)[C@H]1O; InChIKey DRDCJEIZVLVWNC-ABVWGUQPSA-L; synonyms UDP-6-deoxy-alpha-D-galactose; UDP-alpha-D-fucopyranose; MetaCyc CPD0-1898; reaction: Cerberigenin + UDP-6-deoxygalactose <=> UDP + H+ + digiproside (rxn60606)
OPP (cpd30761): formula C40H66O7P2, charge -2, mass 722.0; SMILES CC(C)=CCC/C(C)=C/CC/C(C)=C/CC/C(C)=C/CC/C(C)=C/CC/C(C)=C/CC/C(C)=C/CC/C(C)=C/COP(=O)([O-])OP(=O)([O-])O; InChIKey IKKLDISSULFFQO-DJMILUHSSA-L; synonyms (2E,6E,10E,14E,18E,22E,26E)-3,7,11,15,19,23,27,31-octamethyldotriaconta-2,6,10,14,18,22,26,30-octaen-1-yl diphosphate; all-trans-octaprenyl diphosphate; all-trans-Octaprenyl diphosphate; all-trans-Octaprenyldiphosphate; all-trans-octaprenyl diphosphate dianion; farnesylfarnesylgeranyl-PP; octaprenyl diphosphate; octaprenyl pyrophosphate; KEGG C04146; MetaCyc OCTAPRENYL-DIPHOSPHATE; ChEBI 57711; BiGG octdp, octdp_5; obsolete
a-dgal-HEX-1:5 (cpd30762): synonyms alpha-D-Galp; alpha-Gal; MetaCyc A-DGAL-HEX-1:5
Aliphatic-L-Amino-Acids (cpd30763): 
(4S)-4-hydroxy-2,3,4,5-tetrahydro-(2S)-dipicolinate (cpd30769): formula C7H7NO5, charge 0, mass 185.136; reaction: (4S)-4-hydroxy-2,3,4,5-tetrahydro-(2S)-dipicolinate <=> H2O + Dihydrodipicolinate (rxn37731)
(2E,4E,6E)-7-hydroxy-4-methylhepta-2,4,6-trienal (cpd30774): formula C8H10O2, charge 0, mass 138.166; SMILES CC(/C=C/C=O)=C\C=C\O; InChIKey TYQZWSFEJJSSQR-YUHMVAQCSA-N; KEGG C20694; MetaCyc CPD-14650; ChEBI 67191; reaction: 2 O2 + 9-cis-10'-apo-beta-carotenal => carlactone + (2E,4E,6E)-7-hydroxy-4-methylhepta-2,4,6-trienal (rxn37741)
(+)-5-deoxystrigol (cpd30776): formula C19H22O5, charge 0, mass 330.38; reaction: H+ + Acceptor + carlactone carboxylate <=> Donor-H2 + (+)-5-deoxystrigol (rxn37743)
(22R)-OH-cholesterol (cpd30777): formula C27H46O2, charge 0, mass 402.659; synonyms (22R)beta-hydroxy-cholesterol
Chlorophyllides (cpd30784): MetaCyc Chlorophyllides; reaction: H2O + Chlorophylls <=> Phytol + Chlorophyllides (rxn48256)
Chlorophylls (cpd30785): MetaCyc Chlorophylls; reaction: H2O + Chlorophylls <=> Phytol + Chlorophyllides (rxn48256)
Medium-Chain-234-Saturated-acyl-CoAs (cpd30786): 
N-Acylated-Aliphatic-Amino-Acids (cpd30787): 
Rubisco-lysine (cpd30788): 
Short-Chain-234-Saturated-acyl-CoAs (cpd30790): reaction: ETF-Oxidized + Short-Chain-234-Saturated-acyl-CoAs <=> ETF-Reduced + Short-Chain-Trans-23-Dehydroacyl-CoA (rxn37728)
Short-Chain-Trans-23-Dehydroacyl-CoA (cpd30791): reaction: ETF-Oxidized + Short-Chain-234-Saturated-acyl-CoAs <=> ETF-Reduced + Short-Chain-Trans-23-Dehydroacyl-CoA (rxn37728)
medium-Chain-Trans-23-Dehydroacyl-CoA (cpd30792): 
GAVI-110-tRNA (cpd30793): 
L-kynurenine (cpd30794): formula C10H12N2O3, charge 0, mass 208.216; synonyms kynurenine
Guanine34-in-tRNAs (cpd30795): 
Photon (cpd31000): formula R, charge 0, mass 0.0; SMILES *; synonyms Lichtquant; Light; a photon; foton; gamma; hn; hnu; light; KEGG C00205; MetaCyc Light; ChEBI 30212; BiGG photon; obsolete
Aluminum acetoacetate (cpd31001): formula C12H15AlO9, charge 0, mass 330.0531; SMILES CC(=O)CC(=O)[O-].CC(=O)CC(=O)[O-].CC(=O)CC(=O)[O-].[Al+3]; InChIKey DEVXQDKRGJCZMV-UHFFFAOYSA-K; KEGG C17688
Civetol (cpd31002): formula C17H32O, charge 0, mass 252.2453; SMILES OC1CCCCCCC/C=C\CCCCCCC1; InChIKey QNDMQRZWUGHGHY-UPHRSURJSA-N; KEGG C17815
Cryptocyanin (cpd31003): formula C25H25IN2, charge 0, mass 480.1062; SMILES CCN1C=CC(=CC=Cc2cc[n+](CC)c3ccccc23)c2ccccc21.[I-]; InChIKey CEJANLKHJMMNQB-UHFFFAOYSA-M; synonyms Cryptocyanine iodide; KEGG C17880
Penitrem A (cpd31004): formula C37H44ClNO6, charge 0, mass 633.2857; SMILES C=C(C)[C@H]1O[C@H]2CC[C@@]3(C)[C@@](O)(CC[C@H]4[C@@H]5OC(C)(C)[C@H]6C[C@@H]7C(=C)Cc8c(Cl)cc9[nH]c(c5c9c8[C@@]76O)[C@@]43C)[C@]23O[C@@H]3[C@H]1O; InChIKey JDUWHZOLEDOQSR-JKPSMKLGSA-N; KEGG C20070
(+)-Sativene (cpd31005): formula C15H24, charge 0, mass 204.1878; SMILES C=C1C2CCC3C2[C@H](C(C)C)CC[C@@]13C; InChIKey VOBBUADSYROGAT-DYQPHDICSA-N; KEGG C20275; reaction: Farnesyldiphosphate <=> PPi + (+)-Sativene (rxn39965)
1-Phenylazo-2,6-dihydroxynaphthalene (cpd31006): formula C16H12N2O2, charge 0, mass 264.0899; SMILES Oc1ccc2c(/N=N/c3ccccc3)c(O)ccc2c1; InChIKey JVWRDWIVNBPMRR-ISLYRVAYSA-N; synonyms 6-OH-Sudan I; KEGG C20280
1-(4-Hydroxyphenylazo)-2-naphthol (cpd31007): formula C16H12N2O2, charge 0, mass 264.0899; SMILES Oc1ccc(/N=N/c2c(O)ccc3ccccc23)cc1; InChIKey VFCMIQSRZVLDRW-ISLYRVAYSA-N; synonyms 4'-OH-Sudan I; KEGG C20281
1-(4-Hydroxyphenylazo)-naphthalene-2,6-diol (cpd31008): formula C16H12N2O3, charge 0, mass 280.0848; SMILES Oc1ccc(/N=N/c2c(O)ccc3cc(O)ccc23)cc1; InChIKey AKAPJADGYIGRPD-ISLYRVAYSA-N; synonyms 4',6-diOH-Sudan I; KEGG C20282
1-(3,4-Dihydroxyphenylazo)-2-naphthol (cpd31009): formula C16H12N2O3, charge 0, mass 280.0848; SMILES Oc1ccc(/N=N/c2c(O)ccc3ccccc23)cc1O; InChIKey SBQMYKDRQXVKJM-ISLYRVAYSA-N; synonyms 3',4'-diOH-Sudan I; KEGG C20283
Benzenediazonium (cpd31010): formula C6H5N2, charge 1, mass 105.0453; SMILES N#[N+]c1ccccc1; InChIKey CIZVQWNPBGYCGK-UHFFFAOYSA-N; synonyms Benzenediazonium ion; KEGG C20284
4-Acetylaminobiphenyl (cpd31011): formula C14H13NO, charge 0, mass 211.0997; SMILES CC(=O)Nc1ccc(-c2ccccc2)cc1; InChIKey SVLDILRDQOVJED-UHFFFAOYSA-N; KEGG C20285
2-Hydroxyamino-1-methyl-6-phenylimidazo[4,5-b]pyridine (cpd31012): formula C13H13N4O, charge 1, mass 240.1011; SMILES C[NH+]1C(=NO)Nc2ncc(-c3ccccc3)cc21; InChIKey DCVWQAGUQFBCTF-UHFFFAOYSA-O; synonyms 2-Hydroxyamino-PhIP; KEGG C20286
2-Acetoxyamino-1-methyl-6-phenylimidazo[4,5-b]pyridine (cpd31013): formula C15H14N4O2, charge 0, mass 282.1117; SMILES CC(=O)ONc1nc2ncc(-c3ccccc3)cc2n1C; InChIKey OVPSYMLYTZOTQE-UHFFFAOYSA-N; synonyms N-Acetoxy-PhIP; KEGG C20287
N-Sulfonyloxy-PhIP (cpd31014): formula C13H11N4O4S, charge -1, mass 320.0579; SMILES Cn1c(NOS(=O)(=O)[O-])nc2ncc(-c3ccccc3)cc21; InChIKey LPVOGSWZCYNQGE-UHFFFAOYSA-M; KEGG C20288
N-Hydroxy-IQ (cpd31015): formula C11H10N4O, charge 0, mass 214.0855; SMILES Cn1c(=NO)[nH]c2c3cccnc3ccc21; InChIKey QYFQSQCBYZOECM-UHFFFAOYSA-N; KEGG C20289
N-Acetoxy-IQ (cpd31016): formula C13H12N4O2, charge 0, mass 256.096; SMILES CC(=O)ONc1nc2c3cccnc3ccc2n1C; InChIKey ZNLLBBZONQYLII-UHFFFAOYSA-N; KEGG C20290
N-Hydroxy-MeIQx (cpd31017): formula C11H11N5O, charge 0, mass 229.0964; SMILES Cc1c[nH]c2ccc3c(nc(=NO)n3C)c2n1; InChIKey LMIPDEVIJHWJKI-UHFFFAOYSA-N; KEGG C20291
N-Acetoxy-MeIQx (cpd31018): formula C13H13N5O2, charge 0, mass 271.1069; SMILES CC(=O)ONc1nc2c3nc(C)cnc3ccc2n1C; InChIKey AVHZTYOIILMPAL-UHFFFAOYSA-N; KEGG C20293
Chromium (V) (cpd31019): formula Cr, charge 5, mass 51.9405; SMILES [Cr+5]; InChIKey RKCWRYBOSIJRNH-UHFFFAOYSA-N; synonyms Chromium ion (5+); KEGG C20294
Chromium (IV) (cpd31020): formula Cr, charge 4, mass 51.9405; SMILES [Cr+4]; InChIKey UUMMHAPECIIHJR-UHFFFAOYSA-N; synonyms Chromium ion (4+); KEGG C20295
Arsenic (III) (cpd31021): formula As, charge 3, mass 74.9216; SMILES [AsH6+3]; InChIKey LULLIKNODDLMDQ-UHFFFAOYSA-N; synonyms Arsenic ion (3+); KEGG C20298
alpha-Hydroxy-NDMA (cpd31022): formula C2H6N2O2, charge 0, mass 90.0429; SMILES CN(CO)N=O; InChIKey CDKXZKUBCGJTDG-UHFFFAOYSA-N; synonyms N-Nitrosohydroxymethylmethylamine; KEGG C20301
Methyldiazonium ion (cpd31023): formula CH3N2, charge 1, mass 43.0296; SMILES C[N+]#N; InChIKey RRJZCACJJKZDNV-UHFFFAOYSA-N; synonyms Methanediazonium; KEGG C20302
S-(2-Chloroethyl)glutathione (cpd31025): formula C12H19ClN3O6S, charge -1, mass 369.0761; SMILES [NH3+][C@@H](CCC(=O)N[C@@H](CSCCCl)C(=O)NCC(=O)[O-])C(=O)[O-]; InChIKey KJTFFUUCBPMUPH-YUMQZZPRSA-M; KEGG C20304
1,2-Dichloroethanol (cpd31026): formula C2H4Cl2O, charge 0, mass 113.9639; SMILES OC(Cl)CCl; InChIKey QXBDFCZHAAOUBY-UHFFFAOYSA-N; KEGG C20305
4-Nitrosobiphenyl (cpd31027): formula C12H9NO, charge 0, mass 183.0684; SMILES O=Nc1ccc(-c2ccccc2)cc1; InChIKey LLRWRZXFCFYZCL-UHFFFAOYSA-N; KEGG C20316
S-(1,2-Dichlorovinyl)-L-cysteine (cpd31028): formula C5H7Cl2NO2S, charge 0, mass 214.9575; SMILES [NH3+][C@@H](CS/C(Cl)=C\Cl)C(=O)[O-]; InChIKey PJIHCWJOTSJIPQ-PEQLYWQKSA-N; synonyms DCVC; KEGG C20317
S-(1,2-Dichlorovinyl)thiol (cpd31029): formula C2HCl2S, charge -1, mass 127.9254; SMILES [S-]/C(Cl)=C\Cl; InChIKey OOBSIQHAAHJBHP-UPHRSURJSA-M; synonyms DCVT; KEGG C20318
[(2R)-3,3,4-Trimethyl-6-oxo-3,6-dihydro-1H-pyran-2-yl]acetyl-CoA (cpd31030): formula C31H44N7O19P3S, charge -4, mass 947.1939; SMILES CC1=CC(=O)O[C@H](CC(=O)SCCNC(=O)CCNC(=O)[C@H](O)C(C)(C)COP(=O)([O-])OP(=O)([O-])OC[C@H]2O[C@@H](n3cnc4c(N)ncnc43)[C@H](O)[C@@H]2OP(=O)([O-])[O-])C1(C)C; InChIKey QVDBPCIECHFDHZ-GBKDGTAPSA-J; KEGG C20321; reaction: NADPH + O2 + H+ + 2-Oxo-delta3-4,5,5-trimethylcyclopentenylacetyl-CoA => H2O + NADP + [(2R)-3,3,4-Trimethyl-6-oxo-3,6-dihydro-1H-pyran-2-yl]acetyl-CoA (rxn39980)
(+)-6-exo-Hydroxycamphor (cpd31031): formula C10H16O2, charge 0, mass 168.115; SMILES CC1(C)C2CC(=O)[C@]1(C)C(O)C2; InChIKey UNOCSJVDJYDPTN-QIMWKCOFSA-N; KEGG C20322; reaction: NADPH + O2 + H+ + D-Camphor => H2O + NADP + (+)-6-exo-Hydroxycamphor (rxn39981)
(+)-6-endo-Hydroxycamphor (cpd31032): formula C10H16O2, charge 0, mass 168.115; SMILES CC1(C)C2CC(=O)[C@]1(C)C(O)C2; InChIKey UNOCSJVDJYDPTN-QIMWKCOFSA-N; KEGG C20323; reaction: O2 + D-Camphor + Putidaredoxin <=> H2O + Oxidized putidaredoxin + (+)-6-endo-Hydroxycamphor (rxn39983)
[(1S)-4-Hydroxy-2,2,3-trimethylcyclopent-3-enyl]acetate (cpd31033): formula C10H15O3, charge -1, mass 184.1099; SMILES CC1C(=O)C[C@@H](CC(=O)[O-])C1(C)C; InChIKey VRCGDJCVKWWRME-MLWJPKLSSA-M; KEGG C20324; reaction: H2O + 6-oxocamphor <=> H+ + [(1S)-4-Hydroxy-2,2,3-trimethylcyclopent-3-enyl]acetate (rxn39986)
2-exo-Hydroxy-1,8-cineole (cpd31034): formula C10H18O2, charge 0, mass 170.1307; SMILES CC1(C)OC2(C)CCC1CC2O; InChIKey YVCUGZBVCHODNB-UHFFFAOYSA-N; KEGG C20326; reaction: NADPH + O2 + H+ + 1,8-Cineol => H2O + NADP + 2-exo-Hydroxy-1,8-cineole (rxn39991)
1,2,6-Hexanetriol (cpd31038): formula C6H14O3, charge 0, mass 134.0943; SMILES OCCCCC(O)CO; InChIKey ZWVMLYRJXORSEP-UHFFFAOYSA-N; KEGG C20334
Alphazurine FG (cpd31039): formula C37H42N4O9S3, charge 0, mass 782.2114; SMILES CCN(Cc1cccc(S(=O)(=O)[O-])c1)c1ccc(C(=C2C=CC(=[N+](CC)Cc3cccc(S(=O)(=O)[O-])c3)C=C2)c2ccccc2S(=O)(=O)[O-])cc1.[NH4+].[NH4+]; InChIKey HMEKVHWROSNWPD-UHFFFAOYSA-N; KEGG C20336
Alizarin cyanin green (cpd31040): formula C28H20N2Na2O8S2, charge 0, mass 622.0456; SMILES Cc1ccc(Nc2ccc(Nc3ccc(C)cc3S(=O)(=O)[O-])c3c2C(=O)c2ccccc2C3=O)c(S(=O)(=O)[O-])c1.[Na+].[Na+]; InChIKey FPAYXBWMYIMERV-UHFFFAOYSA-L; synonyms C.I. Acid green 25; KEGG C20337
2-Octyl dodecanol (cpd31041): formula C20H42O, charge 0, mass 298.3236; SMILES CCCCCCCCCCC(CO)CCCCCCCC; InChIKey LEACJMVNYZDSKR-UHFFFAOYSA-N; synonyms Octyldodecanol; KEGG C20338
L-Ascorbic acid, 6-octadecanoate (cpd31042): formula C24H41O7, charge -1, mass 442.2931; SMILES CCCCCCCCCCCCCCCCCC(=O)OC[C@H](O)[C@H]1OC(=O)C(O)=C1[O-]; InChIKey LITUBCVUXPBCGA-WMZHIEFXSA-M; synonyms L-Ascorbic acid monostearate; KEGG C20340
Disodium malate (cpd31043): formula C4H4Na2O5, charge 0, mass 177.9854; SMILES O=C([O-])CC(O)C(=O)[O-].[Na+].[Na+]; InChIKey WPUMTJGUQUYPIV-UHFFFAOYSA-L; synonyms Disodium DL-malate; KEGG C20341